Text mining of the figure suggests these Homo sapiens genes: CD40, CD80, CD86, TLR2, MYD88, HMGB1, TLR4, TLR9, AN, TLR5, SOD2

Caption: TLR2, TLR4, TLR5, and TLR9 participate in the occurrence and development of RIOM/CIOM through different mechanisms. Activated TLR2, TLR4, and TLR9 induce the expression of proinflammatory cytokines (IL-6, IL-8, IL-1β, and TNF-α) to participate in the development of RIOM/CIOM through the MyD88/NF-κB signaling pathway. TLR2 can be activated by forming a functional complex with other TLRs, and TLR2 can also activate ABCB1/MDR1 P-gp to prevent harmful substances from accumulating in cells. Due to chemotherapy and radiotherapy, TLR4 could not only bind to HMGB1 and myeloid differentiation protein 2 (MD-2), and be activated through interactions with LPS, but could also interact with antigen-presenting cells, accompanied by the upregulation of costimulatory molecules, such as CD40, CD80, and CD86. When activated by CBLB502, TLR5 induces protective cytokines (G-CSF) and antioxidants (SOD2), contributing to rebuilding the epithelium. As for TLR9, it can be activated after recognizing CpG DNA from bacteria.
Paper: Roles of Toll-Like Receptors in Radiotherapy- and Chemotherapy-Induced Oral Mucositis: A Concise Review. Ling Ji, et al. Front Cell Infect Microbiol. 2022;12:831387. PMC9201217, F2
Pathway figure: Toll-Like Receptors in Radiotherapy- and Chemotherapy-Induced Oral Mucositis: A Concise Review
